Ortholog: HAUS augmin-like complex subunit 2
KEGG ortholog K16585
Symbol: HAUS2, AUG2

Functional classification:
- KEGG Orthology (KO) > Brite Hierarchies > Protein families: genetic information processing > Chromosome and associated proteins
- Chromosome and associated proteins > Eukaryotic type > Centrosome formation proteins > Augmin complex

Genes in model organisms:
- Homo sapiens (human): HAUS2
- Mus musculus (house mouse): Haus2
- Arabidopsis thaliana (thale cress): AUG2
- Rattus norvegicus (rat): Haus2
- Danio rerio (zebrafish): haus2
- Oryza sativa japonica (Japanese rice): 4344920

References:
- Uehara R et al. The augmin complex plays a critical role in spindle microtubule generation for mitotic progression and cytokinesis in human cells. Proc Natl Acad Sci U S A 106:6998-7003 (2009) doi:10.1073/pnas.0901587106
- Hotta T et al. Characterization of the Arabidopsis augmin complex uncovers its critical function in the assembly of the acentrosomal spindle and phragmoplast microtubule arrays. Plant Cell 24:1494-509 (2012) doi:10.1105/tpc.112.096610
